A KEGG ortholog group

[Reactions catalysed]
  4-Coumarate <=> 4-Hydroxystyrene + CO2 (R02952)
  Caffeate <=> 3,4-Dihydroxystyrene + CO2 (R03367)

[Functional classification]
  Enzymes > 4. Lyases > 4.1  Carbon-carbon lyases > 4.1.1  Carboxy-lyases > 4.1.1.102  this ortholog

The ortholog described above: phenacrylate decarboxylase
KEGG ortholog K13727
Symbol: pad, pdc, fdc
EC: 4.1.1.102

[Genes in model organisms]
  Bacillus subtilis subsp. subtilis 168: padC

[Cross-references]
  COG: COG3479

[References]
  Cavin JF et al. Gene cloning, transcriptional analysis, purification, and characterization of phenolic acid decarboxylase from Bacillus subtilis. Appl Environ Microbiol 64:1466-71 (1998) PMID:9546183
  Yang J et al. Bioproduction of lauryl lactone and 4-vinyl guaiacol as value-added chemicals in two-phase biotransformation systems. Appl Microbiol Biotechnol 84:867-76 (2009) PMID:19444442
